Type: natural product

Targets:
1. CYP1A1 [CYP1A1] (inhibitor, inhibition; pKi 7.1; human; PMID 21482471)
2. CYP1B1 [CYP1B1] (inhibitor, inhibition; pKi 7.8; human; PMID 21482471)

Ligand: diosmetin